Wodarz2007 - Cytomegalovirus infection model with cytotoxic T lymphocyte response (BioModels BIOMD0000000687)

Organism: Mus
Publication: PMID 17251133, doi:10.1093/intimm/dxh303
Annotated as: GO:0009615, EFO:0001062

This a model from the article:
Dynamics of killer T cell inflation in viral infections.
Wodarz D, Sierro S, Klenerman P. J R Soc Interface 2007 Jun 22;4(14):533-43 17251133 ,
Abstract:
Upon acute viral infection, a typical cytotoxic T lymphocyte (CTL) response is characterized by a phase of expansion and contraction after which it settles at a relatively stable memory level. Recently, experimental data from mice infected with murine cytomegalovirus (MCMV) showed different and unusual dynamics. After acute infection had resolved, some antigen specific CTL started to expand over time despite the fact that no replicative virus was detectable. This phenomenon has been termed as "CTL memory inflation". In order to examine the dynamics of this system further, we developed a mathematical model analysing the impact of innate and adaptive immune responses. According to this model, a potentially important contributor to CTL inflation is competition between the specific CTL response and an innate natural killer (NK) cell response. Inflation occurs most readily if the NK cell response is more efficient than the CTL at reducing virus load during acute infection, but thereafter maintains a chronic virus load which is sufficient to induce CTL proliferation. The model further suggests that weaker NK cell mediated protection can correlate with more pronounced CTL inflation dynamics over time. We present experimental data from mice infected with MCMV which are consistent with the theoretical predictions. This model provides valuable information and may help to explain the inflation of CMV specific CD8+T cells seen in humans as they age.
This model was taken from the CellML repository and automatically converted to SBML.
The original model was: Wodarz D, Sierro S, Klenerman P. (2007) - version=1.0
The original CellML model was created by:
Catherine Lloyd
The University of Auckland

Compartments: Mouse (size 1)

Species
- x: symbol x_0; initial 1; GO:0005623; NCIT:C16505; CL:0000000
- y_0: initial 0; EFO:0001062; BTO:0000152
- y_1: initial 0; EFO:0001062; BTO:0000152
- L: symbol L_0; initial 0; EFO:0001062; BTO:0000152
- v: symbol v_0; initial 1; GO:0019012; EFO:0001062
- z_a: initial 1; BTO:0000289; CL:0000910
- m_0: symbol m_0_0; initial 1; CL:0000898
- m_1: symbol m_1_0; initial 0; CL:0000898
- m_2: symbol m_2_0; initial 0; CL:0000898
- m_3: symbol m_3_0; initial 0; CL:0000898
- m_4: symbol m_4_0; initial 0; CL:0000898
- m_5: symbol m_5_0; initial 0; CL:0000898
- m_6: symbol m_6_0; initial 0; CL:0000898
- m_7: symbol m_7_0; initial 0; CL:0000898
- m_8: symbol m_8_0; initial 0; CL:0000898

Reactions
1. Host cell proliferation: (nothing) => x
   rate = COMpartment * Constant_flux__irreversible(lambda)
   GO:0008283
2. Host cell death: x => (nothing)
   rate = COMpartment * d * x_0
   GO:0008219
3. Infection 1: x => y_0
   modifier: v (raises the rate)
   rate = COMpartment * function(beta, v_0, x_0)
4. Infection 2: x => L
   modifier: v (raises the rate)
   rate = COMpartment * function(gamma, v_0, x_0)
5. Infected cell death 1: y_0 => (nothing)
   rate = COMpartment * a0 * y_0
   GO:0008219
6. Infected cell infection progression 1: y_0 => y_1
   rate = COMpartment * eta * y_0
7. Infected cell infection progression 2: L => y_0
   rate = COMpartment * phi * L_0
8. CTL-induced infected cell death 1: y_0 => (nothing)
   modifier: z_a (raises the rate)
   rate = COMpartment * function(pa, z_a, y_0)
   GO:0012501
9. Infected cell death 2: y_1 => (nothing)
   rate = COMpartment * a1 * y_1
   GO:0008219
10. CTL-induced infected cell death 2: y_1 => (nothing)
   modifier: z_a (raises the rate)
   rate = COMpartment * function(pa, z_a, y_1)
   GO:0012501
11. Infected cell death 3: L => (nothing)
   rate = COMpartment * d * L_0
   GO:0008219
12. Virus particle production: (nothing) => v
   modifier: y_1 (raises the rate)
   rate = COMpartment * function_1(k, y_1)
13. Viral particle degradation: v => (nothing)
   rate = COMpartment * u * v_0
14. Precursor T-cell differentiation 2: (nothing) => z_a
   modifier: m_8 (raises the rate)
   rate = COMpartment * function_2(alpha, m_8_0)
   GO:0030217
15. Infection-induced CTL proliferation stimulation: (nothing) => z_a
   modifiers: y_0 (raises the rate), y_1 (raises the rate)
   rate = COMpartment * function_3(ca, y_0, y_1, z_a)
   NCIT:C20863
16. CTL cell death: z_a => (nothing)
   rate = COMpartment * ba * z_a
   GO:0008219
17. Naive CTL division 1: m_0 => 2 m_1
   rate = COMpartment * r * m_0_0
   GO:0051301
18. Naive CTL division 2: m_1 => 2 m_2
   rate = COMpartment * r * m_1_0
   GO:0051301
19. Naive CTL division 3: m_2 => 2 m_3
   rate = COMpartment * r * m_2_0
   GO:0051301
20. Naive CTL division 4: m_3 => 2 m_4
   rate = COMpartment * r * m_3_0
   GO:0051301
21. Naive CTL division 5: m_4 => 2 m_5
   rate = COMpartment * r * m_4_0
   GO:0051301
22. Naive CTL division 6: m_5 => 2 m_6
   rate = COMpartment * r * m_5_0
   GO:0051301
23. Naive CTL division 7: m_6 => 2 m_7
   rate = COMpartment * r * m_6_0
   GO:0051301
24. Naive CTL division 8: m_7 => 2 m_8
   rate = COMpartment * r * m_7_0
   GO:0051301
25. Precursor T-cell differentiation 1: m_8 => (nothing)
   rate = COMpartment * r * m_8_0
   GO:0030217

Rules and equations
- R0 = lambda * eta / (d * a1 * (a0 + eta)) * (beta + gamma * phi / (phi + d))

Functions
- Constant_flux__irreversible(v) = v
- function_1(param, mod) = param * mod
- function_3(c_a, y0, y1, za) = c_a * (y0 + y1) * za
- function(parameter, modifier, substrate) = parameter * modifier * substrate
- function_2(parameter, modifier) = parameter * modifier

Parameters
a0 = 0.1; a1 = 0.2; k = 1; u = 1; lambda = 10; d = 0.1; beta = 0.1; gamma = 0.5; alpha = 0.2; phi = 0.1; eta = 0.01; pa = 1e-06
ca = 15.5; r = 1; ba = 0.1